PSG11 (pregnancy specific beta-1-glycoprotein 11)
Signalling relations curated in SPIKE. Organism: Homo sapiens.

Interacts with: LRIF1 (Y2H) [PMID 16169070]; PTPN12 (Y2H) [PMID 15231748]; EEF1A1 (Y2H) [PMID 16169070]; SMAD2 (Y2H) [PMID 15231748]